hsa-miR-5194
Homo sapiens, miRTarBase

Content: experimentally tested microRNA to target interactions; genes are those of the organism named

Weak evidence from HITS-CLIP, PMID 19536157 (3):
AJAP1, SRCIN1, TMEM11

Weak evidence from HITS-CLIP, PMID 23313552 (4):
ITPRIPL2, SLC2A5, MTA1, ENTREP3

Weak evidence from HITS-CLIP, PMID 23824327 (5):
- ALDOC (aldolase, fructose-bisphosphate C)
- ARK2C (arkadia (RNF111) C-terminal like ring finger ubiquitin ligase 2C)
- FBLIM1 (filamin binding LIM protein 1)
- NCS1 (neuronal calcium sensor 1)
- ZC2HC1A (zinc finger C2HC-type containing 1A)

Weak evidence from HITS-CLIP, PMID 24906430 (2):
KCNQ5, CDK15

Weak evidence from HITS-CLIP, PMID 27418678 (2):
REEP3, KIF3B

Weak evidence from PAR-CLIP, PMID 20371350 (6):
ARPC3, BAK1, MMP17, PLAGL2, RAP1GAP2, SLC16A1

Weak evidence from PAR-CLIP, PMID 21572407 (1):
RAD18

Weak evidence from PAR-CLIP, PMID 22012620 (4):
TMEM86A NUP93 SHMT1 GJB7

Weak evidence from PAR-CLIP, PMID 22100165 (2):
- PCP4L1 (Purkinje cell protein 4 like 1)
- TPST2 (tyrosylprotein sulfotransferase 2)

Weak evidence from PAR-CLIP, PMID 22291592 (2):
CREB1 STAT5B

Weak evidence from PAR-CLIP, PMID 23446348 (5):
SRM, CALM3, GPN2, SF3B3, MED28

Weak evidence from PAR-CLIP, PMID 23592263 (53):
ABCC5, ANKRD40, ARHGEF2, ARRB2, ASPH, ATG9A, BARHL1, CALR, CLCN7, CTDNEP1, E2F3, EIF1, EVI5L, GPRC5A, HLA-DOA, HSD11B1L, IGF2, ILRUN, IP6K1, KMT5A, LASP1, MAP3K9, MCRIP1, MEX3A, MSANTD3,
NAV1, NFIC, NOS1AP, NRG4, OLR1, PDP2, PEDS1, PEDS1-UBE2V1, PLXND1, PNMA8B, REXO1, RIN3, SEPTIN8, SP1, SPNS1, SPRY4, TAB2, TACR3, TLR5, TMBIM6, UBE2V1, VASH1, WFIKKN2, YIPF2, YWHAE,
ZBTB46, ZMAT5, ZNF212

Weak evidence from PAR-CLIP, PMID 24398324 (3):
- KRT8 (keratin 8)
- RBPJL (recombination signal binding protein for immunoglobulin kappa J region like)
- TXNIP (thioredoxin interacting protein)

Weak evidence from PAR-CLIP, PMID 26701625 (34):
ADIRF, APEX1, C22orf39, CAMTA2, CFL1, DMTN, FOXK1, KMT2B, LARP1, LMNB2, MAFG, MLF2, MSN, MTMR3, NACC1, NPTXR, OGDH, PABPN1, PPIB, PPP1R9B, PTGES2, RNF187, RPL7L1, SBNO1, SCAMP2,
SEPTIN9, SHANK3, TRMU, TTLL12, TTYH3, WASF2, WDR45B, ZNF609, ZNF787

Weak evidence from PAR-CLIP, PMID 27292025 (9):
- EIF5AL1 (eukaryotic translation initiation factor 5A like 1)
- GDE1 (glycerophosphodiester phosphodiesterase 1)
- NFIX (nuclear factor I X)
- PPIA (peptidylprolyl isomerase A)
- RAB5C (RAB5C, member RAS oncogene family)
- RPS6KL1 (ribosomal protein S6 kinase like 1)
- SPATA2 (spermatogenesis associated 2)
- STIM1 (stromal interaction molecule 1)
- ZNF805 (zinc finger protein 805)
